Pathway figure: Canonical and noncanoical TGF‐B signaling pathway and targeted therapy in AS (BMP signaling pathway is not shown)
Paper: Airway stenosis: classification, pathogenesis, and clinical management. Pengwei Zhao, et al. MedComm (2020). 2025 Feb;6(2). PMC11769711, F1
Candidate Homo sapiens genes, from OCR of the figure and alias matching: CD47, LAP, SMAD7, SMAD2, SMAD3, SMAD4, MTOR, GDF15, SLIT2, FGF21, TF, SIRT2, DAXX, SET

Caption: Schematic representation of canonical and noncanoical TGF‐β signaling pathway and targeted therapy in AS (BMP signaling pathway is not shown). The TGF‐β ligands are synthesized as a latent complex consisting of TGF‐β homodimer, LAP and LTBP, which are stored in ECM. In the canonical pathway, active TGF‐β dimers induce the formation of heteromeric complex by sequentially activating TβII and TβI, the heteromeric complex then reacts with the downstream Smad proteins, which form into trimeric complexes, translocate into nucleus and associate with the SBE, ultimately regulating the transcription of fibrosis‐related genes. The therapeutic mechanisms targeting this process can be divided into five categories: (1) inhibition of TGF‐β and TβR, (2) inhibition of Smad2/3 phosphorylation, (3) inhibition of nuclear translocation, (4) inhibition of the transcriptional activity of Smad complexes, and (5) enhancement of I‐Smad expression. In the noncanonical pathway, TGF‐β ligands can transmit a signal through other signaling pathway, including MAPK pathways and PI3K/Akt pathway. Targeting these signaling pathways can become a therapeutic strategy
